Enzyme: BACE2
Organism: Homo sapiens
Modification: cleavage
Protein name: Beta-secretase 2

Substrates and sites (the sources may list a subunit or partner of the modifying enzyme):
- APP: Phe634 [SIGNOR; PMID 10931940]; Phe635 [SIGNOR; PMID 10931940]
- BACE2: Leu62 [HPRD; PMID 11316808]